iSF_1195: Tryptophan metabolism
Organism: Shigella flexneri 2a str. 301
1 reaction and 1 gene.

reaction | equation | compartment | EC | gene rule | PMID
Tryptophan transaminase | 2-Oxoglutarate + L-Tryptophan ⇌ L-Glutamate + Indolepyruvate C11H8NO3 | cytosol | 2.6.1.27 | tyrB | -